Possible Homo sapiens genes, matched automatically to the figure's text: MYC, PROC, SP1, SERPINA5, CALR

Caption: Significant signaling pathway networks in each group. Network constructed in (A) Vehicle; (B) CM; (C) UA; (D) JA; (E) JU. Red and green nodes represent the differentially expressed genes identified in these networks. A red node denotes an up-regulated gene, and a green node denotes a down-regulated gene. The intensity of colors indicates the degree of up- or down-regulation. Genes in uncolored notes were not identified as differentially expressed in our experiment and were integrated into the computationally generated networks based on the evidence stored in the IPA knowledge memory, indicating relevance to this network.
Paper: Phenotype-dependent alteration of pathways and networks reveals a pure synergistic mechanism for compounds treating mouse cerebral ischemia. Peng-qian Wang, et al. Acta Pharmacol Sin. 2015 Jun;36(6):734-747. PMC4594188, Figure 1A,1B
Pathway figure: Significant signaling pathway networks in each group
